Reaction: (E)-4-coumarate (MNXM1370019) + H(+) (MNXM1) + O2 (MNXM735438) = caffeic acid quinone (MNXM6781) + H2O (WATER)
Mass and charge balanced.
Compounds:
- (E)-4-coumarate (MNXM1370019; chebi:12876), C9H7O3, charge -1, SMILES O=C([O-])/C=C/C1=CC=C(O)C=C1
- H(+) (MNXM1; mnx:PROTON), H, charge 1, SMILES [H+]
- O2 (MNXM735438; chebi:15379), O2, charge 0, SMILES O=O
- caffeic acid quinone (MNXM6781; chebi:133316), C9H6O4, charge 0, SMILES O=C(O)/C=C/C1=CC(=O)C(=O)C=C1
- H2O (WATER; mnx:WATER), H2O, charge 0, SMILES [H]O[H]

The same reaction in each source database:
- ModelSEED: O2 + 4-Coumarate = H2O + Caffeoquinone

Names: 4-Coumarate:oxygen oxidoreductase; R02950; tyrosinase
EC numbers: 1.14.18.1 (tyrosinase)
Source identifiers: ModelSEED rxn11971
MetaNetX MNXR136771
